Caption: Spatial expression information of relevant structural genes in tea theanine biosynthesis and potential transcriptional regulation networks in tea tender shoot. (a) The biosynthesis pathway of theanine in tea plants. AlaDC, ALT, GDH, GGT2, GOGAT, GS, HO1, PDX2, and TSI represent genes encoding, alanine decarboxylase, alanine aminotransferase, glutamate dehydrogenase, γ-glutamy-transpeptidase, glutamate synthase, Haem Oxygenase 1, pyridoxine biosynthesis 2, and theanine synthase, respectively. (b) Heatmap shows the spatial expression pattern of theanine biosynthesis pathway genes in tea plants. (c) Interaction network between structural genes and potential TFs in the theanine biosynthesis pathway. Based on the coexpression patterns of genes across different groups, TFs potentially involved in regulation were screened by identifying those that exhibited expression trends consistent with the structural genes. The colored octagons represent the structural genes associated with theanine biosynthesis. The color-coded squares represent TFs potentially regulating structural genes, with gray lines depicting regulatory connections between these TFs and structural genes. The numerical annotations indicate the gene count of the corresponding TFs
Paper: Spatial transcriptome analysis of the tea tender shoot sheds light on transcriptional regulation of characteristic metabolites. Cheng Zhang, et al. Hortic Res. 2026 Apr;13(4). PMC13102515, F4
Pathway figure: Spatial expression information of relevant structural genes in tea theanine biosynthesis and potential transcriptional regulation networks in tea tender shoot
